Organism: Lactococcus lactis subsp. cremoris (strain MG1363)

Member: Formate--tetrahydrofolate ligase, gene fhs (llmg_1595), UniProt A2RLK1, EC 6.3.4.3
  (6S)-5,6,7,8-tetrahydrofolate + formate + ATP = (6R)-10-formyltetrahydrofolate + ADP + phosphate [RHEA:20221]
  Evidence for the pathway: by sequence model
Member: Bifunctional protein FolD, gene folD (llmg_1693), UniProt A2RLU5, EC 1.5.1.5, 3.5.4.9
  (6R)-5,10-methylene-5,6,7,8-tetrahydrofolate + NADP(+) = (6R)-5,10-methenyltetrahydrofolate + NADPH [RHEA:22812]
  (6R)-5,10-methenyltetrahydrofolate + H2O = (6R)-10-formyltetrahydrofolate + H(+) [RHEA:23700]
  Function: Catalyzes the oxidation of 5,10-methylenetetrahydrofolate to 5,10-methenyltetrahydrofolate and then the hydrolysis of 5,10-methenyltetrahydrofolate to 10-formyltetrahydrofolate.
  Evidence for the pathway: by sequence model
Member: Serine hydroxymethyltransferase, gene glyA (llmg_0563), UniProt A2RIS0, EC 2.1.2.1
  (6R)-5,10-methylene-5,6,7,8-tetrahydrofolate + glycine + H2O = (6S)-5,6,7,8-tetrahydrofolate + L-serine [RHEA:15481]
  Cofactors: pyridoxal 5'-phosphate
  Location: Cytoplasm
  Function: Catalyzes the reversible interconversion of serine and glycine with tetrahydrofolate (THF) serving as the one-carbon carrier. This reaction serves as the major source of one-carbon groups required for the biosynthesis of purines, thymidylate, methionine, and other important biomolecules. Also exhibits THF-independent aldolase activity toward beta-hydroxyamino acids, producing glycine and aldehydes, via a retro-aldol mechanism.
  Evidence for the pathway: by sequence model

Pathway: tetrahydrofolate interconversion (one-carbon metabolism) in Lactococcus lactis subsp. cremoris (strain MG1363).
